Possible Homo sapiens genes, matched automatically to the figure's text: NLRP3, VIP, ACF, CNP, FGF21

Caption: Therapeutic peptides for lung diseases. The peptides Liraglutide, Ghrelin, ANP, Ac2-26, LL-37, FF/CAP18, VIP, PIPS, AcF, FeG, CNP, and BNP inhibit acute lung injury by suppressing the NF-κB signaling pathway and suppress the activities of C5aR and ROS during the progression of inflammation. The peptides PAP, CGEN25009, Liraglutide, ANP, CNP, M10, Ac-SDKP, DR8, FGD21, and Oral E4 play antagonizing roles against the NF-κB signaling pathway, TGF-β signaling pathway, oxidative stress, the vitality of REXFP1/LGR7 receptor and the remodeling of extracellular matrix component in the progression of pulmonary fibrosis. In addition, the peptides CPP33-HADP, HADP, LVTX-8, Cecropin B1a, Kla-TAT+HPRP-A1, Mushroom peptide, SAH-EJ2, CSIO, SFP, R1-P2, and MANS suppress the development of lung cancer by inhibiting the invasion, proliferation, and promoting apoptosis of lung cancer cells
Paper: Therapeutic Peptides for Treatment of Lung Diseases: Infection, Fibrosis, and Cancer. Shujiao Li, et al. Int J Mol Sci. 2023 May;24(10). PMC10218668, F1
Pathway figure: Therapeutic peptides for lung diseases
